Alpha cells
Organism: Homo sapiens
Source: PanglaoDB, cell type

Members (48):
ALDH1A1, ARX, CHGA, CRYBA2, DEPP1, DPP4, F10, FAP, FEV, FXYD5, GC, GCG, GLP1R, GLS, GPR119, IRX1, IRX2, KCNK16, KLHL41, LDB2, LOXL4, MAFB, NEUROD1, NKX2-2, NKX6-1, PAX6, PCSK1, PCSK2, PEMT, PGR, PLCE1, POU3F4, PRRG2, PTGER3, PYY, RESP18, RFX6, RGS4, SCGB2A1, SCGN, SH3GL2, SLC30A8, SLC38A5, SMARCA1, SMIM24, TM4SF4, TTR, UCP2